Maltohexaose (cpd01329) in ModelSEED biochemistry

formula C36H62O31, charge 0, mass 990.0; SMILES OC[C@H]1O[C@H](O[C@H]2[C@H](O)[C@@H](O)[C@@H](O[C@H]3[C@H](O)[C@@H](O)[C@@H](O[C@H]4[C@H](O)[C@@H](O)[C@@H](O[C@H]5[C@H](O)[C@@H](O)[C@@H](O[C@H]6[C@H](O)[C@@H](O)C(O)O[C@@H]6CO)O[C@@H]5CO)O[C@@H]4CO)O[C@@H]3CO)O[C@@H]2CO)[C@H](O)[C@@H](O)[C@@H]1O; InChIKey OCIBBXPLUVYKCH-LIGGPISVSA-N

Synonyms: D-maltohexaose; Glc(a1-4)Glc(a1-4)Glc(a1-4)Glc(a1-4)Glc(a1-4)Glc; WURCS=2.0/2,6,5/[a2122h-1x_1-5][a2122h-1a_1-5]/1-2-2-2-2-2/a4-b1_b4-c1_c4-d1_d4-e1_e4-f1; alpha-D-gluco-hexopyranosyl-(1->4)-alpha-D-gluco-hexopyranosyl-(1->4)-alpha-D-gluco-hexopyranosyl-(1->4)-alpha-D-gluco-hexopyranosyl-(1->4)-alpha-D-gluco-hexopyranosyl-(1->4)-D-gluco-hexopyranose; alpha-D-glucopyranosyl-(1->4)-alpha-D-glucopyranosyl-(1->4)-alpha-D-glucopyranosyl-(1->4)-alpha-D-glucopyranosyl-(1->4)-alpha-D-glucopyranosyl-(1->4)-D-glucopyranose

KEGG C01936, G00755; MetaCyc MALTOHEXAOSE; ChEBI 143182; BiGG malthx

Formed in:
- Amylose <=> Maltohexaose (rxn08024)
- Maltose + Maltopentaose <=> D-Glucose + Maltohexaose (rxn08128, EC 2.4.1.25, 2.4.1.8)
- H2O [inside] + ATP [inside] + Maltohexaose [outside] => ADP [inside] + Phosphate [inside] + H+ [inside] + Maltohexaose [inside] (rxn08869)
- Maltohexaose [inside] <=> Maltohexaose [outside] (rxn08870)
- H2O + Maltoheptaose <=> D-Glucose + Maltohexaose (rxn08936)
- Phosphate + Maltoheptaose <=> Glucose-1-phosphate + Maltohexaose (rxn08943)
- H2O => Maltohexaose (rxn18011, EC 3.2.1.1, 3.2.1.98)
- H2O + 1-4-alpha-D-Glucan <=> Maltohexaose (rxn28669, EC 3.2.1.1)
- H2O + 6 Amylose <=> Maltohexaose (rxn30984)
- H2O + Celloheptaose => D-Glucose + Maltohexaose (rxn41233)
- Phosphate + Celloheptaose <=> Glucose-1-phosphate + Maltohexaose (rxn41610)
- H2O + Celloheptaose <=> Maltohexaose + alpha-D-Glucose (rxn49903)
- H2O + 1-4-alpha-D-Glucan <=> Maltohexaose + 1-4-alpha-D-Glucan (rxn60849)
Consumed in:
- Maltose + Maltohexaose <=> D-Glucose + Maltoheptaose (rxn08129, EC 2.4.1.25)
- H2O + Maltohexaose => D-Glucose + Maltopentaose (rxn08935)
- Phosphate + Maltohexaose <=> Glucose-1-phosphate + Maltopentaose (rxn08942)
- Maltose + Maltohexaose <=> beta-D-Glucose + Celloheptaose (rxn20165)
- Maltose + Maltohexaose <=> D-Glucose + Celloheptaose (rxn45787)
- H2O + Maltohexaose <=> Maltopentaose + alpha-D-Glucose (rxn49902)
- O2 + Maltohexaose => H2O2 + D-maltohexaono-1,5-lactone (rxn54709)